iND750: Transport, Nuclear
Organism: Saccharomyces cerevisiae S288C
23 reactions.

reaction | equation | compartment | EC | gene rule | PMID
Aspartate nuclear transport via proton symport | L-Aspartate [cytosol] + H+ [cytosol] <-> L-Aspartate [nucleus] + H+ [nucleus] | several | - | - | -
2OHPH 5tn | 2-Octaprenyl-6-hydroxyphenol (5 repeating units) [cytosol] <-> 2-Octaprenyl-6-hydroxyphenol (5 repeating units) [nucleus] | several | - | - | -
2OMPH 5tn | 2-Octaprenyl-6-methoxyphenol (5 repeating units) [cytosol] <-> 2-Octaprenyl-6-methoxyphenol (5 repeating units) [nucleus] | several | - | - | -
S-Adenosylhomocysteine transport, nucleus | S-Adenosyl-L-homocysteine [cytosol] <-> S-Adenosyl-L-homocysteine [nucleus] | several | - | - | -
2 oxoglutarate nuclear transport via proton symport | 2-Oxoglutarate [cytosol] + H+ [cytosol] <-> 2-Oxoglutarate [nucleus] + H+ [nucleus] | several | - | - | -
S-Adenosyl-L-methionine transport, nucleus | S-Adenosyl-L-methionine [cytosol] <-> S-Adenosyl-L-methionine [nucleus] | several | - | - | -
N carbomoyl L aspartate transport  diffusion | N-Carbamoyl-L-aspartate [nucleus] <-> N-Carbamoyl-L-aspartate [cytosol] | several | - | - | -
Carbamoyl phosphate nuclear transport via diffusion | Carbamoyl phosphate [cytosol] <-> Carbamoyl phosphate [nucleus] | several | - | - | -
CDP nuclear transport | CDP [cytosol] <-> CDP [nucleus] | several | - | - | -
CO2 nuclear transport via diffusion | CO2 [nucleus] <-> CO2 [cytosol] | several | - | - | -
DADP nuclear transport | DADP [cytosol] <-> DADP [nucleus] | several | - | - | -
DCDP nuclear transport | DCDP [cytosol] <-> DCDP [nucleus] | several | - | - | -
DGDP nuclear transport | DGDP [cytosol] <-> DGDP [nucleus] | several | - | - | -
DHORtn | (S)-Dihydroorotate [cytosol] <-> (S)-Dihydroorotate [nucleus] | several | - | - | -
DUMP nuclear transport | DUMP [cytosol] <-> DUMP [nucleus] | several | - | - | -
GDP nuclear transport | GDP [cytosol] <-> GDP [nucleus] | several | - | - | -
Glutamine nuclear transport via proton symport | L-Glutamine [cytosol] + H+ [cytosol] <-> L-Glutamine [nucleus] + H+ [nucleus] | several | - | - | -
Glutamate nuclear transport via proton symport | L-Glutamate [cytosol] + H+ [cytosol] <-> L-Glutamate [nucleus] + H+ [nucleus] | several | - | - | -
H2O transport  nuclear | H2O [nucleus] <-> H2O [cytosol] | several | - | - | -
Phosphate nuclear transport via proton symport | H+ [cytosol] + Phosphate [cytosol] <-> H+ [nucleus] + Phosphate [nucleus] | several | - | - | -
Phosphatidyl 1D myo insoitol nuclear transport  yeast specific | Phosphatidyl 1D myo inositol yeast specific [cytosol] <-> Phosphatidyl 1D myo inositol yeast specific [nucleus] | several | - | - | -
Phosphatidyl 1D myo 4 inositol nuclear transport  yeast specific | Phosphatidyl 1D myo 4 inositol yeast specific [cytosol] <-> Phosphatidyl 1D myo 4 inositol yeast specific [nucleus] | several | - | - | -
UMP nuclear transport | UMP [cytosol] <-> UMP [nucleus] | several | - | - | -